Heterotrimeric GTP-binding protein coupled receptor signaling pathway (through G alpha i, adenylate cyclase and cAMP) ( GPCR signaling (G alpha i) ) (part 10 of 13)
Source: INOH, through Pathway Commons. Organism: Homo sapiens.
These relations were computed from reaction records, so a cited paper may support only one of the underlying steps. Where INOH names a whole class, such as kinases, every member is listed, tested or not.

Relations between its molecules:
- Found in complexes with one another: FZD9, GIP [PMID 14734786].
- Found in complexes with one another: FZD9, GNRH1 [PMID 14734786].
- Found in complexes with one another: FZD9, GRP [PMID 14734786].
- Found in complexes with one another: FZD9, HBEGF [PMID 14734786].
- Found in complexes with one another: FZD9, HGF [PMID 14734786].
- Found in complexes with one another: FZD9, IFNA1 [PMID 14734786].
- Found in complexes with one another: FZD9, IFNA10 [PMID 14734786].
- Found in complexes with one another: FZD9, IFNA13 [PMID 14734786].
- Found in complexes with one another: FZD9, IFNA14 [PMID 14734786].
- Found in complexes with one another: FZD9, IFNA16 [PMID 14734786].
- Found in complexes with one another: FZD9, IFNA17 [PMID 14734786].
- Found in complexes with one another: FZD9, IFNA2 [PMID 14734786].
- Found in complexes with one another: FZD9, IFNA21 [PMID 14734786].
- Found in complexes with one another: FZD9, IFNA4 [PMID 14734786].
- Found in complexes with one another: FZD9, IFNA5 [PMID 14734786].
- Found in complexes with one another: FZD9, IFNA6 [PMID 14734786].
- Found in complexes with one another: FZD9, IFNA7 [PMID 14734786].
- Found in complexes with one another: FZD9, IFNA8 [PMID 14734786].
- Found in complexes with one another: FZD9, IFNB1 [PMID 14734786].
- Found in complexes with one another: FZD9, IFNG [PMID 14734786].
- Found in complexes with one another: FZD9, IFNW1 [PMID 14734786].
- Found in complexes with one another: FZD9, IGF1 [PMID 14734786].
- Found in complexes with one another: FZD9, IGF2 [PMID 14734786].
- Found in complexes with one another: FZD9, IHH [PMID 14734786].
- Found in complexes with one another: FZD9, IL10 [PMID 14734786].
- Found in complexes with one another: FZD9, IL11 [PMID 14734786].
- Found in complexes with one another: FZD9, IL12A [PMID 14734786].
- Found in complexes with one another: FZD9, IL12B [PMID 14734786].
- Found in complexes with one another: FZD9, IL13 [PMID 14734786].
- Found in complexes with one another: FZD9, IL15 [PMID 14734786].
- Found in complexes with one another: FZD9, IL16 [PMID 14734786].
- Found in complexes with one another: FZD9, IL17A [PMID 14734786].
- Found in complexes with one another: FZD9, IL18 [PMID 14734786].
- Found in complexes with one another: FZD9, IL1A [PMID 14734786].
- Found in complexes with one another: FZD9, IL1B [PMID 14734786].
- Found in complexes with one another: FZD9, IL3 [PMID 14734786].
- Found in complexes with one another: FZD9, IL4 [PMID 14734786].
- Found in complexes with one another: FZD9, IL5 [PMID 14734786].
- Found in complexes with one another: FZD9, IL6 [PMID 14734786].
- Found in complexes with one another: FZD9, IL7 [PMID 14734786].
- Found in complexes with one another: FZD9, IL9 [PMID 14734786].
- Found in complexes with one another: FZD9, INHA [PMID 14734786].
- Found in complexes with one another: FZD9, INHBA [PMID 14734786].
- Found in complexes with one another: FZD9, INHBB [PMID 14734786].
- Found in complexes with one another: FZD9, INHBC [PMID 14734786].
- Found in complexes with one another: FZD9, INHBE [PMID 14734786].
- Found in complexes with one another: FZD9, INS [PMID 14734786].
- Found in complexes with one another: FZD9, JAG1 [PMID 14734786].
- Found in complexes with one another: FZD9, JAG2 [PMID 14734786].
- Found in complexes with one another: FZD9, KITLG [PMID 14734786].
- Found in complexes with one another: FZD9, KNG1 [PMID 14734786].
- Found in complexes with one another: FZD9, LEP [PMID 14734786].
- Found in complexes with one another: FZD9, LHB [PMID 14734786].
- Found in complexes with one another: FZD9, LIF [PMID 14734786].
- Found in complexes with one another: FZD9, LTA [PMID 14734786].
- Found in complexes with one another: FZD9, MLN [PMID 14734786].
- Found in complexes with one another: FZD9, MSTN [PMID 14734786].
- Found in complexes with one another: FZD9, NDP [PMID 14734786].
- Found in complexes with one another: FZD9, NGF [PMID 14734786].
- Found in complexes with one another: FZD9, NODAL [PMID 14734786].
- Found in complexes with one another: FZD9, NPPA [PMID 14734786].
- Found in complexes with one another: FZD9, NPY [PMID 14734786].
- Found in complexes with one another: FZD9, NRG1 [PMID 14734786].
- Found in complexes with one another: FZD9, NRG2 [PMID 14734786].
- Found in complexes with one another: FZD9, NRG3 [PMID 14734786].
- Found in complexes with one another: FZD9, NRG4 [PMID 14734786].
- Found in complexes with one another: FZD9, NTF3 [PMID 14734786].
- Found in complexes with one another: FZD9, NTF4 [PMID 14734786].
- Found in complexes with one another: FZD9, OXT [PMID 14734786].
- Found in complexes with one another: FZD9, PDGFA [PMID 14734786].
- Found in complexes with one another: FZD9, PDGFB [PMID 14734786].
- Found in complexes with one another: FZD9, POMC [PMID 14734786].
- Found in complexes with one another: FZD9, PPY [PMID 14734786].
- Found in complexes with one another: FZD9, PRL [PMID 14734786].
- Found in complexes with one another: FZD9, PRLH [PMID 14734786].
- Found in complexes with one another: FZD9, PYY [PMID 14734786].
- Found in complexes with one another: FZD9, SCT [PMID 14734786].
- Found in complexes with one another: FZD9, SHH [PMID 14734786].
- Found in complexes with one another: FZD9, SST [PMID 14734786].
- Found in complexes with one another: FZD9, TAC1 [PMID 14734786].
- Found in complexes with one another: FZD9, TAC3 [PMID 14734786].
- Found in complexes with one another: FZD9, TGFA [PMID 14734786].
- Found in complexes with one another: FZD9, TGFB1 [PMID 14734786].
- Found in complexes with one another: FZD9, TGFB2 [PMID 14734786].
- Found in complexes with one another: FZD9, TGFB3 [PMID 14734786].
- Found in complexes with one another: FZD9, THPO [PMID 14734786].
- Found in complexes with one another: FZD9, TNF [PMID 14734786].
- Found in complexes with one another: FZD9, TNFSF10 [PMID 14734786].
- Found in complexes with one another: FZD9, TRH [PMID 14734786].
- Found in complexes with one another: FZD9, TSHB [PMID 14734786].
- Found in complexes with one another: FZD9, TXLNA [PMID 14734786].
- Found in complexes with one another: FZD9, VEGFA [PMID 14734786].
- Found in complexes with one another: FZD9, VEGFB [PMID 14734786].
- Found in complexes with one another: FZD9, VEGFC [PMID 14734786].
- Found in complexes with one another: FZD9, VEGFD [PMID 14734786].
- Found in complexes with one another: FZD9, VIP [PMID 14734786].
- Found in complexes with one another: FZD9, WNT1 [PMID 14734786].
- Found in complexes with one another: FZD9, WNT10A [PMID 14734786].
- Found in complexes with one another: FZD9, WNT10B [PMID 14734786].
- Found in complexes with one another: FZD9, WNT11 [PMID 14734786].
- Found in complexes with one another: FZD9, WNT16 [PMID 14734786].
- Found in complexes with one another: FZD9, WNT2 [PMID 14734786].
- Found in complexes with one another: FZD9, WNT2B [PMID 14734786].
- Found in complexes with one another: FZD9, WNT3 [PMID 14734786].
- Found in complexes with one another: FZD9, WNT3A [PMID 14734786].
- Found in complexes with one another: FZD9, WNT4 [PMID 14734786].
- Found in complexes with one another: FZD9, WNT5A [PMID 14734786].
- Found in complexes with one another: FZD9, WNT5B [PMID 14734786].
- Found in complexes with one another: FZD9, WNT6 [PMID 14734786].
- Found in complexes with one another: FZD9, WNT7A [PMID 14734786].
- Found in complexes with one another: FZD9, WNT7B [PMID 14734786].
- Found in complexes with one another: FZD9, WNT8A [PMID 14734786].
- Found in complexes with one another: FZD9, WNT8B [PMID 14734786].
- Found in complexes with one another: FZD9, WNT9A [PMID 14734786].
- Found in complexes with one another: FZD9, WNT9B [PMID 14734786].
- Found in complexes with one another: GNAI1, GNB3, GNGT2, GRM1 [PMID 11672421, 14734786].
- Found in complexes with one another: GNAI2, GNB5, GRM1 [PMID 11672421, 14734786].
- Found in complexes with one another: AGT, GRM1 [PMID 14734786].
- Found in complexes with one another: AREG, GRM1 [PMID 14734786].
- Found in complexes with one another: AVP, GRM1 [PMID 14734786].
- Found in complexes with one another: BDNF, GRM1 [PMID 14734786].
- Found in complexes with one another: BMP10, GRM1 [PMID 14734786].
- Found in complexes with one another: BMP15, GRM1 [PMID 14734786].
- Found in complexes with one another: BMP2, GRM1 [PMID 14734786].
- Found in complexes with one another: BMP3, GRM1 [PMID 14734786].
- Found in complexes with one another: BMP4, GRM1 [PMID 14734786].
- Found in complexes with one another: BMP5, GRM1 [PMID 14734786].
- Found in complexes with one another: BMP6, GRM1 [PMID 14734786].
- Found in complexes with one another: BMP7, GRM1 [PMID 14734786].
- Found in complexes with one another: BMP8B, GRM1 [PMID 14734786].
- Found in complexes with one another: BTC, GRM1 [PMID 14734786].
- Found in complexes with one another: CALCA, GRM1 [PMID 14734786].
- Found in complexes with one another: CALCB, GRM1 [PMID 14734786].
- Found in complexes with one another: CCK, GRM1 [PMID 14734786].
- Found in complexes with one another: CD40LG, GRM1 [PMID 14734786].
- Found in complexes with one another: CD80, GRM1 [PMID 14734786].
- Found in complexes with one another: CD86, GRM1 [PMID 14734786].
- Found in complexes with one another: CGA, GRM1 [PMID 14734786].
- Found in complexes with one another: CRH, GRM1 [PMID 14734786].
- Found in complexes with one another: CSF2, GRM1 [PMID 14734786].
- Found in complexes with one another: CSF3, GRM1 [PMID 14734786].
- Found in complexes with one another: CXCL8, GRM1 [PMID 14734786].
- Found in complexes with one another: DBI, GRM1 [PMID 14734786].
- Found in complexes with one another: DHH, GRM1 [PMID 14734786].
- Found in complexes with one another: DLL1, GRM1 [PMID 14734786].
- Found in complexes with one another: DLL3, GRM1 [PMID 14734786].
- Found in complexes with one another: DLL4, GRM1 [PMID 14734786].
- Found in complexes with one another: EDN1, GRM1 [PMID 14734786].
- Found in complexes with one another: EDN2, GRM1 [PMID 14734786].
- Found in complexes with one another: EDN3, GRM1 [PMID 14734786].
- Found in complexes with one another: EGF, GRM1 [PMID 14734786].
- Found in complexes with one another: EPO, GRM1 [PMID 14734786].
- Found in complexes with one another: EREG, GRM1 [PMID 14734786].
- Found in complexes with one another: FASLG, GRM1 [PMID 14734786].
- Found in complexes with one another: FGF1, GRM1 [PMID 14734786].
- Found in complexes with one another: FGF10, GRM1 [PMID 14734786].
- Found in complexes with one another: FGF11, GRM1 [PMID 14734786].
- Found in complexes with one another: FGF13, GRM1 [PMID 14734786].
- Found in complexes with one another: FGF14, GRM1 [PMID 14734786].
- Found in complexes with one another: FGF16, GRM1 [PMID 14734786].
- Found in complexes with one another: FGF17, GRM1 [PMID 14734786].
- Found in complexes with one another: FGF18, GRM1 [PMID 14734786].
- Found in complexes with one another: FGF19, GRM1 [PMID 14734786].
- Found in complexes with one another: FGF2, GRM1 [PMID 14734786].
- Found in complexes with one another: FGF20, GRM1 [PMID 14734786].
- Found in complexes with one another: FGF21, GRM1 [PMID 14734786].
- Found in complexes with one another: FGF22, GRM1 [PMID 14734786].
- Found in complexes with one another: FGF23, GRM1 [PMID 14734786].
- Found in complexes with one another: FGF3, GRM1 [PMID 14734786].
- Found in complexes with one another: FGF4, GRM1 [PMID 14734786].
- Found in complexes with one another: FGF5, GRM1 [PMID 14734786].
- Found in complexes with one another: FGF6, GRM1 [PMID 14734786].
- Found in complexes with one another: FGF7, GRM1 [PMID 14734786].
- Found in complexes with one another: FGF8, GRM1 [PMID 14734786].
- Found in complexes with one another: FGF9, GRM1 [PMID 14734786].
- Found in complexes with one another: FSHB, GRM1 [PMID 14734786].
- Found in complexes with one another: GAL, GRM1 [PMID 14734786].
- Found in complexes with one another: GAST, GRM1 [PMID 14734786].
- Found in complexes with one another: GCG, GRM1 [PMID 14734786].
- Found in complexes with one another: GDF10, GRM1 [PMID 14734786].
- Found in complexes with one another: GDF11, GRM1 [PMID 14734786].
- Found in complexes with one another: GDF2, GRM1 [PMID 14734786].
- Found in complexes with one another: GDF3, GRM1 [PMID 14734786].
- Found in complexes with one another: GDF5, GRM1 [PMID 14734786].
- Found in complexes with one another: GDF6, GRM1 [PMID 14734786].
- Found in complexes with one another: GDF7, GRM1 [PMID 14734786].
- Found in complexes with one another: GDF9, GRM1 [PMID 14734786].
- Found in complexes with one another: GDNF, GRM1 [PMID 14734786].
- Found in complexes with one another: GH1, GRM1 [PMID 14734786].
- Found in complexes with one another: GHRH, GRM1 [PMID 14734786].
- Found in complexes with one another: GIP, GRM1 [PMID 14734786].
- Found in complexes with one another: GNRH1, GRM1 [PMID 14734786].
- Found in complexes with one another: GRM1, GRP [PMID 14734786].
- Found in complexes with one another: GRM1, HBEGF [PMID 14734786].
- Found in complexes with one another: GRM1, HGF [PMID 14734786].
- Found in complexes with one another: GRM1, IFNA1 [PMID 14734786].
- Found in complexes with one another: GRM1, IFNA10 [PMID 14734786].
- Found in complexes with one another: GRM1, IFNA13 [PMID 14734786].
- Found in complexes with one another: GRM1, IFNA14 [PMID 14734786].
- Found in complexes with one another: GRM1, IFNA16 [PMID 14734786].
- Found in complexes with one another: GRM1, IFNA17 [PMID 14734786].
- Found in complexes with one another: GRM1, IFNA2 [PMID 14734786].
- Found in complexes with one another: GRM1, IFNA21 [PMID 14734786].
- Found in complexes with one another: GRM1, IFNA4 [PMID 14734786].
- Found in complexes with one another: GRM1, IFNA5 [PMID 14734786].
- Found in complexes with one another: GRM1, IFNA6 [PMID 14734786].
- Found in complexes with one another: GRM1, IFNA7 [PMID 14734786].
- Found in complexes with one another: GRM1, IFNA8 [PMID 14734786].
- Found in complexes with one another: GRM1, IFNB1 [PMID 14734786].
- Found in complexes with one another: GRM1, IFNG [PMID 14734786].
- Found in complexes with one another: GRM1, IFNW1 [PMID 14734786].
- Found in complexes with one another: GRM1, IGF1 [PMID 14734786].
- Found in complexes with one another: GRM1, IGF2 [PMID 14734786].
- Found in complexes with one another: GRM1, IHH [PMID 14734786].
- Found in complexes with one another: GRM1, IL10 [PMID 14734786].
- Found in complexes with one another: GRM1, IL11 [PMID 14734786].
- Found in complexes with one another: GRM1, IL12A [PMID 14734786].
- Found in complexes with one another: GRM1, IL12B [PMID 14734786].
- Found in complexes with one another: GRM1, IL13 [PMID 14734786].
- Found in complexes with one another: GRM1, IL15 [PMID 14734786].
- Found in complexes with one another: GRM1, IL16 [PMID 14734786].
- Found in complexes with one another: GRM1, IL17A [PMID 14734786].
- Found in complexes with one another: GRM1, IL18 [PMID 14734786].
- Found in complexes with one another: GRM1, IL1A [PMID 14734786].
- Found in complexes with one another: GRM1, IL1B [PMID 14734786].
- Found in complexes with one another: GRM1, IL3 [PMID 14734786].
- Found in complexes with one another: GRM1, IL4 [PMID 14734786].
- Found in complexes with one another: GRM1, IL5 [PMID 14734786].
- Found in complexes with one another: GRM1, IL6 [PMID 14734786].
- Found in complexes with one another: GRM1, IL7 [PMID 14734786].
- Found in complexes with one another: GRM1, IL9 [PMID 14734786].
- Found in complexes with one another: GRM1, INHA [PMID 14734786].
- Found in complexes with one another: GRM1, INHBA [PMID 14734786].
- Found in complexes with one another: GRM1, INHBB [PMID 14734786].
- Found in complexes with one another: GRM1, INHBC [PMID 14734786].
- Found in complexes with one another: GRM1, INHBE [PMID 14734786].
- Found in complexes with one another: GRM1, INS [PMID 14734786].
- Found in complexes with one another: GRM1, JAG1 [PMID 14734786].
- Found in complexes with one another: GRM1, JAG2 [PMID 14734786].
- Found in complexes with one another: GRM1, KITLG [PMID 14734786].
- Found in complexes with one another: GRM1, KNG1 [PMID 14734786].
- Found in complexes with one another: GRM1, LEP [PMID 14734786].
- Found in complexes with one another: GRM1, LHB [PMID 14734786].
- Found in complexes with one another: GRM1, LIF [PMID 14734786].
- Found in complexes with one another: GRM1, LTA [PMID 14734786].
- Found in complexes with one another: GRM1, MLN [PMID 14734786].
- Found in complexes with one another: GRM1, MSTN [PMID 14734786].
- Found in complexes with one another: GRM1, NDP [PMID 14734786].
- Found in complexes with one another: GRM1, NGF [PMID 14734786].
- Found in complexes with one another: GRM1, NODAL [PMID 14734786].
- Found in complexes with one another: GRM1, NPPA [PMID 14734786].
- Found in complexes with one another: GRM1, NPY [PMID 14734786].
- Found in complexes with one another: GRM1, NRG1 [PMID 14734786].
- Found in complexes with one another: GRM1, NRG2 [PMID 14734786].
- Found in complexes with one another: GRM1, NRG3 [PMID 14734786].
- Found in complexes with one another: GRM1, NRG4 [PMID 14734786].
- Found in complexes with one another: GRM1, NTF3 [PMID 14734786].
- Found in complexes with one another: GRM1, NTF4 [PMID 14734786].
- Found in complexes with one another: GRM1, OXT [PMID 14734786].
- Found in complexes with one another: GRM1, PDGFA [PMID 14734786].
- Found in complexes with one another: GRM1, PDGFB [PMID 14734786].
- Found in complexes with one another: GRM1, POMC [PMID 14734786].
- Found in complexes with one another: GRM1, PPY [PMID 14734786].
- Found in complexes with one another: GRM1, PRL [PMID 14734786].
- Found in complexes with one another: GRM1, PRLH [PMID 14734786].
- Found in complexes with one another: GRM1, PYY [PMID 14734786].
- Found in complexes with one another: GRM1, SCT [PMID 14734786].
- Found in complexes with one another: GRM1, SHH [PMID 14734786].
- Found in complexes with one another: GRM1, SST [PMID 14734786].
- Found in complexes with one another: GRM1, TAC1 [PMID 14734786].
- Found in complexes with one another: GRM1, TAC3 [PMID 14734786].
- Found in complexes with one another: GRM1, TGFA [PMID 14734786].
- Found in complexes with one another: GRM1, TGFB1 [PMID 14734786].
- Found in complexes with one another: GRM1, TGFB2 [PMID 14734786].
- Found in complexes with one another: GRM1, TGFB3 [PMID 14734786].
- Found in complexes with one another: GRM1, THPO [PMID 14734786].
- Found in complexes with one another: GRM1, TNF [PMID 14734786].
- Found in complexes with one another: GRM1, TNFSF10 [PMID 14734786].
- Found in complexes with one another: GRM1, TRH [PMID 14734786].
- Found in complexes with one another: GRM1, TSHB [PMID 14734786].
- Found in complexes with one another: GRM1, TXLNA [PMID 14734786].
- Found in complexes with one another: GRM1, VEGFA [PMID 14734786].
- Found in complexes with one another: GRM1, VEGFB [PMID 14734786].
- Found in complexes with one another: GRM1, VEGFC [PMID 14734786].
- Found in complexes with one another: GRM1, VEGFD [PMID 14734786].
- Found in complexes with one another: GRM1, VIP [PMID 14734786].
- Found in complexes with one another: GRM1, WNT1 [PMID 14734786].
- Found in complexes with one another: GRM1, WNT10A [PMID 14734786].
- Found in complexes with one another: GRM1, WNT10B [PMID 14734786].
- Found in complexes with one another: GRM1, WNT11 [PMID 14734786].
- Found in complexes with one another: GRM1, WNT16 [PMID 14734786].
- Found in complexes with one another: GRM1, WNT2 [PMID 14734786].
- Found in complexes with one another: GRM1, WNT2B [PMID 14734786].
- Found in complexes with one another: GRM1, WNT3 [PMID 14734786].
- Found in complexes with one another: GRM1, WNT3A [PMID 14734786].
- Found in complexes with one another: GRM1, WNT4 [PMID 14734786].
- Found in complexes with one another: GRM1, WNT5A [PMID 14734786].
- Found in complexes with one another: GRM1, WNT5B [PMID 14734786].
- Found in complexes with one another: GRM1, WNT6 [PMID 14734786].
- Found in complexes with one another: GRM1, WNT7A [PMID 14734786].
- Found in complexes with one another: GRM1, WNT7B [PMID 14734786].
- Found in complexes with one another: GRM1, WNT8A [PMID 14734786].
- Found in complexes with one another: GRM1, WNT8B [PMID 14734786].
- Found in complexes with one another: GRM1, WNT9A [PMID 14734786].
- Found in complexes with one another: GRM1, WNT9B [PMID 14734786].
- Found in complexes with one another: GNAI1, GNB3, GNGT2, GRM2 [PMID 14734786].
- Found in complexes with one another: GNAI2, GNB5, GRM2 [PMID 14734786].
- Found in complexes with one another: AGT, GRM2 [PMID 14734786].
- Found in complexes with one another: AREG, GRM2 [PMID 14734786].
- Found in complexes with one another: AVP, GRM2 [PMID 14734786].
- Found in complexes with one another: BDNF, GRM2 [PMID 14734786].
- Found in complexes with one another: BMP10, GRM2 [PMID 14734786].
- Found in complexes with one another: BMP15, GRM2 [PMID 14734786].
- Found in complexes with one another: BMP2, GRM2 [PMID 14734786].
- Found in complexes with one another: BMP3, GRM2 [PMID 14734786].
- Found in complexes with one another: BMP4, GRM2 [PMID 14734786].
- Found in complexes with one another: BMP5, GRM2 [PMID 14734786].
- Found in complexes with one another: BMP6, GRM2 [PMID 14734786].
- Found in complexes with one another: BMP7, GRM2 [PMID 14734786].
- Found in complexes with one another: BMP8B, GRM2 [PMID 14734786].
- Found in complexes with one another: BTC, GRM2 [PMID 14734786].
- Found in complexes with one another: CALCA, GRM2 [PMID 14734786].
- Found in complexes with one another: CALCB, GRM2 [PMID 14734786].
- Found in complexes with one another: CCK, GRM2 [PMID 14734786].
- Found in complexes with one another: CD40LG, GRM2 [PMID 14734786].
- Found in complexes with one another: CD80, GRM2 [PMID 14734786].
- Found in complexes with one another: CD86, GRM2 [PMID 14734786].
- Found in complexes with one another: CGA, GRM2 [PMID 14734786].
- Found in complexes with one another: CRH, GRM2 [PMID 14734786].
- Found in complexes with one another: CSF2, GRM2 [PMID 14734786].
- Found in complexes with one another: CSF3, GRM2 [PMID 14734786].
- Found in complexes with one another: CXCL8, GRM2 [PMID 14734786].
- Found in complexes with one another: DBI, GRM2 [PMID 14734786].
- Found in complexes with one another: DHH, GRM2 [PMID 14734786].
- Found in complexes with one another: DLL1, GRM2 [PMID 14734786].
- Found in complexes with one another: DLL3, GRM2 [PMID 14734786].
- Found in complexes with one another: DLL4, GRM2 [PMID 14734786].
- Found in complexes with one another: EDN1, GRM2 [PMID 14734786].
- Found in complexes with one another: EDN2, GRM2 [PMID 14734786].
- Found in complexes with one another: EDN3, GRM2 [PMID 14734786].
- Found in complexes with one another: EGF, GRM2 [PMID 14734786].
- Found in complexes with one another: EPO, GRM2 [PMID 14734786].
- Found in complexes with one another: EREG, GRM2 [PMID 14734786].
- Found in complexes with one another: FASLG, GRM2 [PMID 14734786].
- Found in complexes with one another: FGF1, GRM2 [PMID 14734786].
- Found in complexes with one another: FGF10, GRM2 [PMID 14734786].
- Found in complexes with one another: FGF11, GRM2 [PMID 14734786].
- Found in complexes with one another: FGF13, GRM2 [PMID 14734786].
- Found in complexes with one another: FGF14, GRM2 [PMID 14734786].
- Found in complexes with one another: FGF16, GRM2 [PMID 14734786].
- Found in complexes with one another: FGF17, GRM2 [PMID 14734786].
- Found in complexes with one another: FGF18, GRM2 [PMID 14734786].
- Found in complexes with one another: FGF19, GRM2 [PMID 14734786].
- Found in complexes with one another: FGF2, GRM2 [PMID 14734786].
- Found in complexes with one another: FGF20, GRM2 [PMID 14734786].
- Found in complexes with one another: FGF21, GRM2 [PMID 14734786].
- Found in complexes with one another: FGF22, GRM2 [PMID 14734786].
- Found in complexes with one another: FGF23, GRM2 [PMID 14734786].
- Found in complexes with one another: FGF3, GRM2 [PMID 14734786].
- Found in complexes with one another: FGF4, GRM2 [PMID 14734786].
- Found in complexes with one another: FGF5, GRM2 [PMID 14734786].
- Found in complexes with one another: FGF6, GRM2 [PMID 14734786].
- Found in complexes with one another: FGF7, GRM2 [PMID 14734786].
- Found in complexes with one another: FGF8, GRM2 [PMID 14734786].
- Found in complexes with one another: FGF9, GRM2 [PMID 14734786].
- Found in complexes with one another: FSHB, GRM2 [PMID 14734786].
- Found in complexes with one another: GAL, GRM2 [PMID 14734786].
- Found in complexes with one another: GAST, GRM2 [PMID 14734786].
- Found in complexes with one another: GCG, GRM2 [PMID 14734786].
- Found in complexes with one another: GDF10, GRM2 [PMID 14734786].
- Found in complexes with one another: GDF11, GRM2 [PMID 14734786].
- Found in complexes with one another: GDF2, GRM2 [PMID 14734786].
- Found in complexes with one another: GDF3, GRM2 [PMID 14734786].
- Found in complexes with one another: GDF5, GRM2 [PMID 14734786].
- Found in complexes with one another: GDF6, GRM2 [PMID 14734786].
- Found in complexes with one another: GDF7, GRM2 [PMID 14734786].
- Found in complexes with one another: GDF9, GRM2 [PMID 14734786].
- Found in complexes with one another: GDNF, GRM2 [PMID 14734786].
- Found in complexes with one another: GH1, GRM2 [PMID 14734786].
- Found in complexes with one another: GHRH, GRM2 [PMID 14734786].
- Found in complexes with one another: GIP, GRM2 [PMID 14734786].
- Found in complexes with one another: GNRH1, GRM2 [PMID 14734786].
- Found in complexes with one another: GRM2, GRP [PMID 14734786].
- Found in complexes with one another: GRM2, HBEGF [PMID 14734786].
- Found in complexes with one another: GRM2, HGF [PMID 14734786].
- Found in complexes with one another: GRM2, IFNA1 [PMID 14734786].
- Found in complexes with one another: GRM2, IFNA10 [PMID 14734786].
- Found in complexes with one another: GRM2, IFNA13 [PMID 14734786].
- Found in complexes with one another: GRM2, IFNA14 [PMID 14734786].
- Found in complexes with one another: GRM2, IFNA16 [PMID 14734786].
- Found in complexes with one another: GRM2, IFNA17 [PMID 14734786].
- Found in complexes with one another: GRM2, IFNA2 [PMID 14734786].
- Found in complexes with one another: GRM2, IFNA21 [PMID 14734786].
- Found in complexes with one another: GRM2, IFNA4 [PMID 14734786].
- Found in complexes with one another: GRM2, IFNA5 [PMID 14734786].
- Found in complexes with one another: GRM2, IFNA6 [PMID 14734786].
- Found in complexes with one another: GRM2, IFNA7 [PMID 14734786].
- Found in complexes with one another: GRM2, IFNA8 [PMID 14734786].
- Found in complexes with one another: GRM2, IFNB1 [PMID 14734786].
- Found in complexes with one another: GRM2, IFNG [PMID 14734786].
- Found in complexes with one another: GRM2, IFNW1 [PMID 14734786].
- Found in complexes with one another: GRM2, IGF1 [PMID 14734786].
- Found in complexes with one another: GRM2, IGF2 [PMID 14734786].
- Found in complexes with one another: GRM2, IHH [PMID 14734786].
- Found in complexes with one another: GRM2, IL10 [PMID 14734786].
- Found in complexes with one another: GRM2, IL11 [PMID 14734786].
- Found in complexes with one another: GRM2, IL12A [PMID 14734786].
- Found in complexes with one another: GRM2, IL12B [PMID 14734786].
- Found in complexes with one another: GRM2, IL13 [PMID 14734786].
- Found in complexes with one another: GRM2, IL15 [PMID 14734786].
- Found in complexes with one another: GRM2, IL16 [PMID 14734786].
- Found in complexes with one another: GRM2, IL17A [PMID 14734786].
- Found in complexes with one another: GRM2, IL18 [PMID 14734786].
- Found in complexes with one another: GRM2, IL1A [PMID 14734786].
- Found in complexes with one another: GRM2, IL1B [PMID 14734786].
- Found in complexes with one another: GRM2, IL3 [PMID 14734786].
- Found in complexes with one another: GRM2, IL4 [PMID 14734786].
- Found in complexes with one another: GRM2, IL5 [PMID 14734786].
- Found in complexes with one another: GRM2, IL6 [PMID 14734786].
- Found in complexes with one another: GRM2, IL7 [PMID 14734786].
- Found in complexes with one another: GRM2, IL9 [PMID 14734786].
- Found in complexes with one another: GRM2, INHA [PMID 14734786].
- Found in complexes with one another: GRM2, INHBA [PMID 14734786].
- Found in complexes with one another: GRM2, INHBB [PMID 14734786].
- Found in complexes with one another: GRM2, INHBC [PMID 14734786].
- Found in complexes with one another: GRM2, INHBE [PMID 14734786].
- Found in complexes with one another: GRM2, INS [PMID 14734786].
- Found in complexes with one another: GRM2, JAG1 [PMID 14734786].
- Found in complexes with one another: GRM2, JAG2 [PMID 14734786].
- Found in complexes with one another: GRM2, KITLG [PMID 14734786].
- Found in complexes with one another: GRM2, KNG1 [PMID 14734786].
- Found in complexes with one another: GRM2, LEP [PMID 14734786].
- Found in complexes with one another: GRM2, LHB [PMID 14734786].
- Found in complexes with one another: GRM2, LIF [PMID 14734786].
- Found in complexes with one another: GRM2, LTA [PMID 14734786].
- Found in complexes with one another: GRM2, MLN [PMID 14734786].
- Found in complexes with one another: GRM2, MSTN [PMID 14734786].
- Found in complexes with one another: GRM2, NDP [PMID 14734786].
- Found in complexes with one another: GRM2, NGF [PMID 14734786].
- Found in complexes with one another: GRM2, NODAL [PMID 14734786].
- Found in complexes with one another: GRM2, NPPA [PMID 14734786].
- Found in complexes with one another: GRM2, NPY [PMID 14734786].
- Found in complexes with one another: GRM2, NRG1 [PMID 14734786].
- Found in complexes with one another: GRM2, NRG2 [PMID 14734786].
- Found in complexes with one another: GRM2, NRG3 [PMID 14734786].
- Found in complexes with one another: GRM2, NRG4 [PMID 14734786].
- Found in complexes with one another: GRM2, NTF3 [PMID 14734786].
- Found in complexes with one another: GRM2, NTF4 [PMID 14734786].
- Found in complexes with one another: GRM2, OXT [PMID 14734786].
- Found in complexes with one another: GRM2, PDGFA [PMID 14734786].
- Found in complexes with one another: GRM2, PDGFB [PMID 14734786].
- Found in complexes with one another: GRM2, POMC [PMID 14734786].
- Found in complexes with one another: GRM2, PPY [PMID 14734786].
- Found in complexes with one another: GRM2, PRL [PMID 14734786].
- Found in complexes with one another: GRM2, PRLH [PMID 14734786].
- Found in complexes with one another: GRM2, PYY [PMID 14734786].
- Found in complexes with one another: GRM2, SCT [PMID 14734786].
- Found in complexes with one another: GRM2, SHH [PMID 14734786].